Organism: Burkholderia cenocepacia (strain ATCC BAA-245 / DSM 16553 / LMG 16656 / NCTC 13227 / J2315 / CF5610) (Burkholderia cepacia (strain J2315))

Sub-pathway: L-seryl-tRNA(Sec) from L-serine and tRNA(Sec)
Step 1 of 1: Serine--tRNA ligase, gene serS (BceJ2315_29760), UniProt B4EBR4, EC 6.1.1.11
  tRNA(Ser) + L-serine + ATP = L-seryl-tRNA(Ser) + AMP + diphosphate + H(+) [RHEA:12292]
  tRNA(Sec) + L-serine + ATP = L-seryl-tRNA(Sec) + AMP + diphosphate + H(+) [RHEA:42580]
  Location: Cytoplasm
  Evidence for the pathway: by sequence model

Pathway: selenocysteinyl-tRNA(Sec) biosynthesis (aminoacyl-trna biosynthesis) in Burkholderia cenocepacia (strain ATCC BAA-245 / DSM 16553 / LMG 16656 / NCTC 13227 / J2315 / CF5610) (Burkholderia cepacia (strain J2315)).
